RRAD
Organism: Homo sapiens
Identifier: P55042
Protein name: GTP-binding protein RAD

Regulation collected from pathway and interaction resources:
1. CAMK2G (Calcium/calmodulin-dependent protein kinase type II subunit gamma) acts on RRAD [HINT, HPRD, PhosphoPoint, PhosphoSite, SIGNOR, iPTMnet; PMID 9115241, 9677319, 7876254]
2. CSNK2A1 (Casein kinase II subunit alpha) acts on RRAD [HPRD, PhosphoPoint, PhosphoSite, SIGNOR, iPTMnet, phosphoELM; PMID 7876254, 9677319]
3. PRKACA (cAMP-dependent protein kinase catalytic subunit alpha) acts on RRAD [BioGRID, HINT, HPRD, PhosphoPoint, PhosphoSite, SIGNOR, iPTMnet; PMID 7876254, 9677319]
4. PRKCA (Protein kinase C alpha type) acts on RRAD [HINT, HPRD, PhosphoPoint, PhosphoSite, SIGNOR, iPTMnet, phosphoELM; PMID 7876254, 9677319]
5. PRKCB (Protein kinase C beta type) acts on RRAD [HPRD, PhosphoPoint, PhosphoSite, SIGNOR, iPTMnet, phosphoELM; PMID 7876254, 9677319]
6. CSNK2A2 (Casein kinase II subunit alpha') acts on RRAD [HPRD, PhosphoPoint, PhosphoSite, phosphoELM; PMID 9677319]
7. Signalling regulators without a cited paper, each acts on RRAD: CAMK2A [HPRD, PhosphoSite, iPTMnet]
8. Signalling regulators without a cited paper, each activates RRAD: TP63 [Wang]
9. EGR1 (Early growth response protein 1) induces transcription of RRAD [ExTRI, NTNU.Curated, PAZAR, DoRothEA confidence D; PMID 21559360, 20690147]
10. AR (Androgen receptor) regulates transcription of RRAD [HTRIdb; PMID 20610535]
11. TP73 (Tumor protein p73) regulates transcription of RRAD [HTRIdb; PMID 21245298]
12. Phosphorylation at Ser214 by CSNK2A1 [HPRD, KEA, PhosphoSite, SIGNOR, phosphoELM; PMID 9677319]; PRKCB [HPRD, KEA, PhosphoSite, SIGNOR, phosphoELM; PMID 9677319]; PRKCA [HPRD, KEA, PhosphoSite, SIGNOR, phosphoELM; PMID 9677319]; CSNK2A2 [HPRD, KEA, PhosphoSite, phosphoELM; PMID 9677319]
13. Phosphorylation at Ser257 by CSNK2A1 [HPRD, KEA, PhosphoSite, SIGNOR; PMID 7876254, 9677319]; PRKCB [HPRD, KEA, PhosphoSite, SIGNOR; PMID 7876254, 9677319]; PRKCA [HPRD, KEA, PhosphoSite, SIGNOR; PMID 7876254, 9677319]; PRKACA [HPRD, KEA, PhosphoSite; PMID 7876254, 9677319]
14. Phosphorylation at Ser273 by CAMK2G [HPRD, KEA, PhosphoSite, SIGNOR; PMID 7876254, 9677319]; CSNK2A1 [HPRD, KEA, PhosphoSite, SIGNOR; PMID 7876254, 9677319]; PRKACA [HPRD, KEA, PhosphoSite, SIGNOR; PMID 7876254, 9677319]; PRKCB [SIGNOR; PMID 9677319]; PRKCA [HPRD, PhosphoSite, SIGNOR; PMID 9677319]; CAMK2A [HPRD, PhosphoSite]
15. Phosphorylation at Ser290 by CSNK2A1 [HPRD, KEA, PhosphoSite, SIGNOR; PMID 9677319]; PRKCB [HPRD, KEA, PhosphoSite, SIGNOR; PMID 9677319]; PRKCA [HPRD, KEA, PhosphoSite, SIGNOR; PMID 9677319]
16. Phosphorylation at Ser299 by CSNK2A1 [HPRD, PhosphoSite, SIGNOR; PMID 9677319]; PRKCB [HPRD, KEA, PhosphoSite, SIGNOR; PMID 9677319]; PRKCA [HPRD, KEA, PhosphoSite, SIGNOR; PMID 9677319]
17. Binding partners, no direction known: CCNDBP1 [IntAct, Lit-BM-17; PMID 20460530]

Intercellular roles and location: intracellular, plasma membrane